Complex: LPAR2-LPAR3 complex
Species: Homo sapiens
Database: CORUM
Description: G protein coupled receptors (GPCRs) form homo- and hetero-dimers or -oligomers, which are functionally important. Lysophosphatidic acid (LPA) and sphingosine-1-phosphate (S1P) are bioactive lysophopholipids involved in diverse biological processes. The study examined homo- and hetero-dimerization among three major LPA receptors (LPA(1-3)), three major S1P receptors (S1P(1-3)), as well as OGR1 and GPR4. LPA receptors form homo- and hetero-dimers within the LPA receptor subgroup and hetero-dimers with other receptors (S1P(1-3) and GPR4) (PMID: 17023202).
Functions: G protein-coupled receptor signaling pathway; lysophosphatidic acid receptor activity
Cell line: HEK293 cells
Purification: beta galactosidase complementation
Reference: PMID 17023202

Subunits (2):
- LPAR2 (lysophosphatidic acid receptor 2): Lysophosphatidic acid receptor 2
- LPAR3 (lysophosphatidic acid receptor 3): Lysophosphatidic acid receptor 3
